Possible Homo sapiens genes, matched automatically to the figure's text: BAD, BAX, BCL2

Caption: Apoptotic signaling pathway. Caspase-8 is activated via the extrinsic signaling pathway by the binding of a ligand to the death receptor. The intrinsic signaling pathway is activated by changes in the mitochondrial membrane potential and the subsequent release of cytochrome C, which influences the pro-apoptotic factors BAK, Bad, and BAX as well as the anti-apoptotic factors Bcl2 and Bcl-xl and thus triggers caspase-9. Both pathways merge into a common pathway, in which effector caspase-3 finally induces apoptosis
Paper: Staurosporine induces apoptosis in pancreatic carcinoma cells PaTu 8988t and Panc-1 via the intrinsic signaling pathway. Manuela Malsy, et al. Eur J Med Res. 2019;24:5. PMC6348604, Fig. 1
Pathway figure: Apoptotic signaling pathway
